Lard Works in Mysterious Ways: Ceramides in Nutrition-Linked Chronic Disease
The Lard Works in Mysterious Ways: Ceramides in Nutrition-Linked Chronic Disease. Rebekah J. Nicholson, et al. Annu Rev Nutr. ;42:115-144. PMC9399075, F2

Species-level ceramide sources based on CERS enzyme expression profile and substrate specificity. Ceramide synthases, the step in the de novo synthesis pathway that adds a variable acyl chain to the sphingoid backbone, result in much of the diversity of the sphingolipid pool. Varied tissue expression and substrate selectivity result in unique tissue distributions of ceramide species. The circulating ceramide pool reflects the tissue distribution of the CERS enzymes and their substrate preferences. Abbreviations: CERS1–6, ceramide synthases 1–6; VLDL, very-low-density lipoprotein; LDL, low-density lipoprotein; HDL, high-density lipoprotein; sEV, small extracellular vesicle).

Text mining of the figure suggests these Homo sapiens genes: CERS2, CERS6, CERS4, CERS1
Text mining of the figure suggests these Mus musculus genes: Cers2, Cers6, Cers4, Cers1
